Subunit: RAB14
Organism: Homo sapiens

Complexes listed under this subunit:
1. RAB14, RAB11FIP1 [PDB; PDB:4d0g]